Chlorfenvinphos
organism not stated, Comparative Toxicogenomics Database, MeSH D002709

Chlorfenvinphos results in decreased activity of protein:
- ACHE (PMID 21237238)
